Relations of Homo sapiens DMRT1 in Comparative Toxicogenomics Database, through Pathway Commons

DMRT1 is affected by (-)-demecolcine [PMID 23649840]; N(alpha)-methyl-L-tryptophan [PMID 31054353]; atrazine [PMID 22378314]; benzo[a]pyrene [PMID 27901495]; entinostat [PMID 27188386]; methotrexate [PMID 24449571]; silicon dioxide [PMID 25895662]; sodium arsenite [PMID 28589171]; tunicamycin [PMID 29453283]; valproic acid [PMID 23179753, 25192806, 28001369].